Drug: Veltuzumab (USAN)
KEGG drug D09031

Properties:
  Formula: C6458H9918N1706O2026S46
  Exact mass: 145257.2652
  Mol weight: 145347.13
  Type: Monoclonal antibody

Efficacy:
  Antineoplastic, Anti-CD20 antibody

Targets:
  CD20

Pathways of the targets:
  Hematopoietic cell lineage (hsa04640)

Classification:
  Target-based classification of drugs > Cell surface molecules and ligands > Other cell surface molecules > CD molecules > CD20

Comment:
  Treatment of non-Hodgkin's lymphoma

Cross-references:
  CAS: 728917-18-8
  PubChem: 96025714
